Relations of Homo sapiens SMIM3 in Comparative Toxicogenomics Database, through Pathway Commons
Pathway Commons computed the links between genes from records about chemicals. Many just mean that two genes share a chemical or a treatment in the cited papers.

SMIM3 has its expression controlled by INS [PMID 28628672]; NOG [PMID 27188386]; PIK3CA [PMID 20453058].
SMIM3 is affected by 17beta-estradiol [PMID 20106945, 31614463]; 2,3,7,8-tetrachlorodibenzodioxine [PMID 20106945, 21632981, 33387578, 34747641]; 3-isobutyl-1-methyl-7H-xanthine [PMID 28628672]; Delta(9)-tetrahydrocannabinol [PMID 29691375]; N(alpha)-methyl-L-tryptophan [PMID 31054353]; aflatoxin B1 [PMID 22100608, 27153756]; all-trans-retinoic acid [PMID 23724009]; aristolochic acid A [PMID 33212167]; atrazine [PMID 22378314]; benzo[a]pyrene [PMID 27901495]; bisphenol A [PMID 30903817, 31601247]; cadmium dichloride [PMID 26472689]; calcitriol [PMID 16002434]; cisplatin [PMID 27392435, 27594783]; copper(II) sulfate [PMID 19549813]; crocidolite asbestos [PMID 24160326]; cyclosporin A [PMID 20106945, 21632981, 25562108]; dexamethasone [PMID 28628672]; dicrotophos [PMID 28302478]; dorsomorphin [PMID 27188386]; entinostat [PMID 26272509, 27188386]; formaldehyde [PMID 20655997]; hydrogen peroxide [PMID 20044591]; indometacin [PMID 28628672]; methylmercury chloride [PMID 23179753, 27188386].
SMIM3 is affected by progesterone [PMID 21795739]; protein kinase inhibitor [PMID 28003376]; quercetin [PMID 21632981]; sodium arsenite [PMID 34032870]; temozolomide [PMID 31758290]; thimerosal [PMID 27188386]; valproic acid [PMID 25979313, 29154799].